Type: complex
Organism: Homo sapiens

Targets:
1. [this complex] up-regulates the activity of F2 by cleavage. PMID 11983337

Regulator: Factor Va-Xa
Identifier: SIGNOR-C318
Members: F10, F5